Data on one enzyme class from the literature (BRENDA) (part 2 of 6)

Activators (+):
- this enzyme appears to be activated by pressure between atmospheric pressure and 2.5 kbar with a maximal activity at 1.25 kbar. However, this enzyme still displayed the best catalytic efficiency at atmospheric pressure because of a Km value drastically increased by pressure; Saccharolobus solfataricus [Hamon 1996]
- 4-nitrophenyl-beta-D-galactopyranoside (at low and intermediate temperatures (from 25°C to 50°C), the enzyme displays an inhibition by excess substrate and at high temperature (70 and 80°C) an activation, for 4-nitrophenyl-beta-D-galactopyranoside as substrate); Saccharolobus solfataricus [Hamon 1996]
- acetonitrile (maximal increase in enzyme activity at solvent concentrations of 15% (v/v) with 4-nitrophenyl beta-D-fucopyranoside as substrate); Saccharolobus solfataricus [Huneke 1999]
- butan-2-one (maximum increase in enzyme activity (1.5fold compared to activity in buffer) is measured at 5% (v/v) solvent concentrations with 4-nitrophenyl beta-D-fucopyranoside as substrate); Saccharolobus solfataricus [Huneke 1999]
- butanol (the liberation of aglycone from aryl beta-D-glucosides is stimulated by alcohols in a manner suggesting specific interaction between alcohol and enzyme); Saccharolobus solfataricus [Grogan 1991]
- D-glucose (activated up to 2fold in the presence of D-glucose with respect to the maximum rate of glycosidic bond cleavage, measured with 2-nitrophenyl beta-D-galactoside as the substrate); Saccharolobus solfataricus [Petzelbauer 1999]
- ethanol (the liberation of aglycone from aryl beta-D-glucosides is stimulated by alcohols in a manner suggesting specific interaction between alcohol and enzyme); Saccharolobus solfataricus [Grogan 1991]
- methanol (the liberation of aglycone from aryl beta-D-glucosides is stimulated by alcohols in a manner suggesting specific interaction between alcohol and enzyme); Saccharolobus solfataricus [Grogan 1991]
- methyl acetate (5% (v/v), increases activity with 2-nitrophenyl beta-D-galactopyranoside, 4-nitrophenyl beta-D-fucopyranoside or 4-nitrophenyl beta-D-glucopyranoside); Saccharolobus solfataricus [Huneke 1999]
- methyl acetate (highest activation at solvent concentrations of 5% (v/v) with 4-nitrophenyl beta-D-fucopyranoside as substrate); Saccharolobus solfataricus [Huneke 1999]
- Propanol (the liberation of aglycone from aryl beta-D-glucosides is stimulated by alcohols in a manner suggesting specific interaction between alcohol and enzyme); Saccharolobus solfataricus [Grogan 1991]
- SDS (50°C, 30 min, 0.03%, slight activation); Saccharolobus solfataricus [Pouwels 2000]
- SDS (detergent activation, maximal activity in presence of 0.02% SDS. The SDS activation is marked at low temperature; specifically, at 10°C the SDS causes an activation of 140% with respect to the activity observed at the same temperature and in the absence of detergent. At 70°C the increase of enzyme activity is less than 10%. The enzyme activity is not affected by SDS concentration as high as 5% at each temperature); Saccharolobus solfataricus [D'Auria 1997b]
- tetrahydrofuran (5% (v/v), increases activity with 2-nitrophenyl beta-D-galactopyranoside or 4-nitrophenyl beta-D-glucopyranoside); Saccharolobus solfataricus [Huneke 1999]

Inhibitors (-):
- cations can cause a strong attenuation of the ion pair interactions E474K72 and D473R402, with consequent partial dissociation of the tetrameric structure; Saccharolobus solfataricus [Bismuto 2004]
- soluble and immobilized enzyme show no inhibition by glucose; Saccharolobus solfataricus [D'Auria 1996b]
- the activities of the wild-type enzyme in 30% acetonitrile, butanone and acetone are higher than those in dimethyl sulfoxide, dimethylformamide and 1,4-dioxane. The low boiling point of acetone limits the application of this solvent in thermophilic enzyme reactions; Saccharolobus solfataricus [Hancock 2005]
- (5R,6R,7S,8S)-5-(hydroxymethyl)-2-phenyl-5,6,7,8-tetrahydroimidazol[1,2-a]pyridine-6,7,8-triol (inhibits activity with 4-nitrophenyl beta-D-galactopyranoside); Saccharolobus solfataricus [Kaper 2002]
- 1,4-D-galactonolactone (0.1 M, 98% inhibition of beta-galactoside hydrolysis, 90% inhibition of beta-glucoside hydrolysis); Saccharolobus solfataricus [Grogan 1991]
- 1,4-dioxane (10% (v/v), decreases activity with 4-nitrophenyl beta-D-galactopyranoside, 4-nitrophenyl beta-D-galactopyranoside, 4-nitrophenyl beta-D-glucopyranoside or 4-nitrophenyl beta-D-fucopyranoside); Saccharolobus solfataricus [Huneke 1999]
- 1,5-D-gluconolactone (0.1 M, complete inhibition of beta-galactoside hydrolysis and beta-glucoside hydrolysis); Saccharolobus solfataricus [Grogan 1991]
- 2,4-dinitrophenyl-beta-2-deoxy-2-fluoro-D-glucopyranoside; Saccharolobus solfataricus [Cobucci-Ponzano 2010]
- 2-phenethyl glucoimidazole; Saccharolobus solfataricus [Gloster 2006]
- 4-nitrophenyl-beta-D-galactopyranoside (at low and intermediate temperatures (from 25°C to 50°C), the enzyme displays an inhibition by excess substrate and at high temperature (70 and 80°C) an activation, for 4-nitrophenyl-beta-D-galactopyranoside as substrate); Saccharolobus solfataricus [Hamon 1996]
- Ba2+ (the inhibition exerted by the cations varies according to the following order: K+, Na+, Li+, Ba2+, Ca2+, Mg2+); Saccharolobus solfataricus [Bismuto 2004]
- butan-2-one (10-20 (v/v)); Saccharolobus solfataricus [Huneke 1999]
- Ca2+ (the inhibition exerted by the cations varies according to the following order: K+, Na+, Li+, Ba2+, Ca2+, Mg2+); Saccharolobus solfataricus [Bismuto 2004]
- conduritol B epoxide (i.e. DL-1,2 anhydro-myo-inositol. The inhibitor is covalently bound to E387. Inhibitor-enzyme intermediate complex is formed more rapidly and hydrolyzed at a lower rate than it is for other glycosidases. One molecule of the inhibitor is covalently bound to each enzyme subunit); Saccharolobus solfataricus [Febbraio 1997]
- cyclophellitol (highly specific irreversible inhibitor of beta-glycosidases. Structural and dynamic aspects of beta-glycosidase from mesophilic and thermophilic bacteria by multitryptophanyl emission decay studies); Saccharolobus solfataricus [Bismuto 1999]
- D-arabinose (0.1 M, 64% inhibition of beta-galactoside hydrolysis, 20% inhibition of beta-glucoside hydrolysis); Saccharolobus solfataricus [Grogan 1991]
- D-cellobiose (0.1 M, 79% inhibition of beta-galactoside hydrolysis, 25% inhibition of beta-glucoside hydrolysis); Saccharolobus solfataricus [Grogan 1991]
- D-fucose (0.1 M, 58% inhibition of beta-galactoside hydrolysis, 23% inhibition of beta-glucoside hydrolysis); Saccharolobus solfataricus [Grogan 1991]
- D-galactohydroximolactam; Saccharolobus solfataricus [Gloster 2004]
- D-galactose (0.1 M, 21% inhibition of beta-galactoside hydrolysis, slight activation of beta-glucoside hydrolysis); Saccharolobus solfataricus [Grogan 1991]
- D-galactose (measured with lactose as the substrate); Saccharolobus solfataricus [Petzelbauer 1999]
- D-glucohydroximolactam; Saccharolobus solfataricus [Gloster 2004]
- D-gluconic acid lactone (strong competitive inhibitor); Saccharolobus solfataricus [Huneke 1999]
- D-glucose (0.1 M, 37% inhibition of beta-galactoside hydrolysis, slight activation of beta-glucoside hydrolysis); Saccharolobus solfataricus [Grogan 1991]
- D-glucose (competitive inhibitor); Saccharolobus solfataricus [Nguyen 2016]
- D-glucose (inhibits activity with 4-nitrophenyl beta-D-galactopyranoside); Saccharolobus solfataricus [Kaper 2002]
- DL-1,2 anhydro-myo-inositol (the enzyme is fully inactivated at 65°C in presence of the inhibitor, according to pseudo-first-order kinetics. The process takes place through the formation of a stabilized inhibitor-enzyme intermediate. One molecule of the inhibitor is covalently bound to each enzyme subunit. The inhibitor iss covalently bound to E387); Saccharolobus solfataricus [Febbraio 1997]
- glucoimidazole; Saccharolobus solfataricus [Gloster 2006]
- K+ (the inhibition exerted by the cations varies according to the following order: K+, Na+, Li+, Ba2+, Ca2+, Mg2+); Saccharolobus solfataricus [Bismuto 2004]
- lactose (0.1 M, 41% inhibition of beta-galactoside hydrolysis, 18% inhibition of beta-glucoside hydrolysis); Saccharolobus solfataricus [Grogan 1991]
- Li+ (the inhibition exerted by the cations varies according to the following order: K+, Na+, Li+, Ba2+, Ca2+, Mg2+); Saccharolobus solfataricus [Bismuto 2004]
- Mg2+ (the inhibition exerted by the cations varies according to the following order: K+, Na+, Li+, Ba2+, Ca2+, Mg2+); Saccharolobus solfataricus [Bismuto 2004]
- Na+ (the inhibition exerted by the cations varies according to the following order: K+, Na+, Li+, Ba2+, Ca2+, Mg2+); Saccharolobus solfataricus [Bismuto 2004]
- Salicin (0.1 M, 97% inhibition of beta-galactoside hydrolysis, 92% inhibition of beta-glucoside hydrolysis); Saccharolobus solfataricus [Grogan 1991]
- SDS (50°C, 30 min, 0.3% SDS, 40% loss of activity); Saccharolobus solfataricus [Pouwels 2000]
- tetrahydrofuran (5% (v/v), decreases activity with 4-nitrophenyl beta-D-galactopyranoside or 4-nitrophenyl beta-D-fucopyranoside); Saccharolobus solfataricus [Huneke 1999]

Ki:
- 0.0000084 mM for (5R,6R,7S,8S)-5-(hydroxymethyl)-2-phenyl-5,6,7,8-tetrahydroimidazol[1,2-a]pyridine-6,7,8-triol (pH 5.0, 70°C, substrate: 4-nitrophenyl beta-D-galactopyranoside); Saccharolobus solfataricus [Kaper 2002]
- 0.000053 mM for glucoimidazole (pH 6.5, temperature not specified in the publication); Saccharolobus solfataricus [Gloster 2006]
- 0.001 mM for D-glucohydroximolactam (pH 6.5, 37°C); Saccharolobus solfataricus [Gloster 2004]
- 0.0011 mM for D-galactohydroximolactam (pH 6.5, 37°C); Saccharolobus solfataricus [Gloster 2004]
- 0.025 mM for D-gluconic acid lactone (pH 6.5, 60°C); Saccharolobus solfataricus [Huneke 1999]
- 0.25 mM for conduritol B epoxide (pH 6.5, 65°C); Saccharolobus solfataricus [Febbraio 1997]
- 0.25 mM for DL-1,2 anhydro-myo-inositol (pH 6.5, 75°C); Saccharolobus solfataricus [Febbraio 1997]
- 12-13 mM for Mg2+ (pH 7.5, 75°C); Saccharolobus solfataricus [Bismuto 2004]
- 366 mM for D-galactose (pH 5.5, 80°C); Saccharolobus solfataricus [Petzelbauer 1999]
- 46 mM for D-glucose (pH 5.0, 70°C, substrate: 4-nitrophenyl beta-D-galactopyranoside); Saccharolobus solfataricus [Kaper 2002]
- 5.5 mM for 2,4-dinitrophenyl-beta-2-deoxy-2-fluoro-D-glucopyranoside (pH 5.5, 65°C); Saccharolobus solfataricus [Cobucci-Ponzano 2010]
- for 2-phenethyl glucoimidazole (Ki is below 0.6 nM, pH 6.5, temperature not specified in the publication); Saccharolobus solfataricus [Gloster 2006]
- for K+ (above 200 mM, pH 7.5, 75°C); Saccharolobus solfataricus [Bismuto 2004]

KM:
- KM increases with temperature: the increase is moderate at lower temperatures (from 30°C to 65°C) and more evident between 65°C and 85°C. Reactions with 4-nitrophenyl-beta-D-glucoside and 2-nitrophenyl-beta-D-glucoside show a biphasic behavior in LineweaverBurk plots, suggesting that transglycosylation reactions occur at higher substrate concentrations. Kinetic constants obtained at lower or higher substrate concentrations are calculated; Saccharolobus solfataricus [Pouwels 2000]
- kinetic constant values for soluble enzyme and for enzyme immobilized on chitosan activated with glutaraldehyde are comparable; Saccharolobus solfataricus [D'Auria 1996b]
- kinetic constants for transglycosylation reactions; Saccharolobus solfataricus [Trincone 2005]
- 0.011 mM for 4-methylumbelliferyl beta-D-fucopyranoside (pH 6.5, 80°C, wild-type enzyme); Saccharolobus solfataricus [Corbett 2001]
- 0.011 mM for 4-methylumbelliferyl beta-D-fucoside (pH 6.5 (50 mM phosphate), 80°C, wild-type enzyme); Saccharolobus solfataricus [Hancock 2005]
- 0.011 mM for 4-methylumbelliferyl beta-D-fucoside (pH 6.5, 80°C, wild-type enzyme); Saccharolobus solfataricus [Hancock 2005]
- 0.023 mM for 4-methylumbelliferyl beta-D-fucopyranoside (pH 6.5, 80°C, mutant enzyme M439C); Saccharolobus solfataricus [Corbett 2001]
- 0.03 mM for 2-Nitrophenyl beta-D-glucoside (pH 6.5, 65°C, mutant enzyme E206Q); Saccharolobus solfataricus [Moracci 1996]
- 0.03 mM for 4-nitrophenyl beta-D-glucoside (pH 6.5, 65°C, mutant enzyme E206Q); Saccharolobus solfataricus [Moracci 1996]
- 0.036 mM for 4-methylumbelliferyl beta-D-mannopyranoside (pH 6.5, 80°C, wild-type enzyme); Saccharolobus solfataricus [Corbett 2001]
- 0.036 mM for 4-methylumbelliferyl beta-D-mannoside (pH 6.5 (50 mM phosphate), 80°C, wild-type enzyme); Saccharolobus solfataricus [Hancock 2005]
- 0.036 mM for 4-methylumbelliferyl beta-D-mannoside (pH 6.5, 80°C, wild-type enzyme); Saccharolobus solfataricus [Hancock 2005]
- 0.042 mM for 4-methylumbelliferyl beta-D-mannopyranoside (pH 6.5, 80°C, mutant enzyme M439C); Saccharolobus solfataricus [Corbett 2001]
- 0.046 mM for 4-methylumbelliferyl beta-D-glucopyranoside (pH 6.5, 80°C, wild-type enzyme); Saccharolobus solfataricus [Corbett 2001]
- 0.046 mM for 4-methylumbelliferyl beta-D-glucoside (pH 6.5 (50 mM phosphate), 80°C, wild-type enzyme); Saccharolobus solfataricus [Hancock 2005]
- 0.046 mM for 4-methylumbelliferyl beta-D-glucoside (pH 6.5, 80°C, wild-type enzyme); Saccharolobus solfataricus [Hancock 2005]
- 0.066 mM for 4-methylumbelliferyl beta-D-galactopyranoside (pH 6.5, 80°C, wild-type enzyme); Saccharolobus solfataricus [Corbett 2001]
- 0.066 mM for 4-methylumbelliferyl beta-D-galactoside (pH 6.5 (50 mM phosphate), 80°C, wild-type enzyme); Saccharolobus solfataricus [Hancock 2005]
- 0.066 mM for 4-methylumbelliferyl beta-D-galactoside (pH 6.5, 80°C, wild-type enzyme); Saccharolobus solfataricus [Hancock 2005]
- 0.068 mM for 4-methylumbelliferyl beta-D-glucopyranoside (pH 6.5, 80°C, mutant enzyme M439C); Saccharolobus solfataricus [Corbett 2001]
- 0.068 mM for 4-methylumbelliferyl beta-D-xylopyranoside (pH 6.5, 80°C, mutant enzyme M439C); Saccharolobus solfataricus [Corbett 2001]
- 0.083 mM for 4-methylumbelliferyl beta-D-galactopyranoside (pH 6.5, 80°C, mutant enzyme M439C); Saccharolobus solfataricus [Corbett 2001]
- 0.085 mM for 4-nitrophenyl-beta-D-glucopyranoside (pH 6.0, 60°C, 1 bar); Saccharolobus solfataricus [Hamon 1996]
- 0.09 mM for 4-nitrophenyl beta-D-fucoside (pH 6.5, 65°C, mutant enzyme E206Q); Saccharolobus solfataricus [Moracci 1996]
- 0.095 mM for 4-nitrophenyl beta-D-fucopyranoside (pH 6.5, 60°C); Saccharolobus solfataricus [Huneke 1999]
- 0.095 mM for 4-nitrophenyl beta-D-glucopyranoside (pH 4.9, 77°C); Saccharolobus solfataricus [Grogan 1991]
- 0.12 mM for 4-nitrophenyl beta-D-glucopyranoside (pH 5.0, 70°C); Saccharolobus solfataricus [Kaper 2002]
- 0.13 mM for 4-methylumbelliferyl beta-D-xylopyranoside (pH 6.5, 80°C, wild-type enzyme); Saccharolobus solfataricus [Corbett 2001]
- 0.13 mM for 4-methylumbelliferyl beta-D-xyloside (pH 6.5 (50 mM phosphate), 80°C, wild-type enzyme); Saccharolobus solfataricus [Hancock 2005]
- 0.13 mM for 4-methylumbelliferyl beta-D-xyloside (pH 6.5, 80°C, wild-type enzyme); Saccharolobus solfataricus [Hancock 2005]
- 0.13 mM for 4-nitrophenyl beta-D-fucopyranoside (pH 4.9, 77°C); Saccharolobus solfataricus [Grogan 1991]
- 0.15 mM for 4-methylumbelliferyl beta-D-glucoside (pH 6.5, 45°C, wild-type enzyme); Saccharolobus solfataricus [Hancock 2005]
- 0.15 mM for 4-nitrophenyl beta-D-glucoside (pH 6.5 (50 mM phosphate), 45°C, wild-type enzyme); Saccharolobus solfataricus [Hancock 2005]
- 0.16 mM for 4-nitrophenyl beta-D-glucopyranoside (pH 6.5, 37°C); Saccharolobus solfataricus [Gloster 2004]
- 0.16 mM for 4-nitrophenyl-beta-D-glucopyranoside (pH 6.0, 60°C, 500 bar); Saccharolobus solfataricus [Hamon 1996]
- 0.18 mM for 4-methylumbelliferyl beta-D-mannopyranoside (pH 6.5, 80°C, mutant enzyme W433C); Saccharolobus solfataricus [Corbett 2001]
- 0.18 mM for 4-methylumbelliferyl beta-D-mannoside (pH 6.5, 80°C, mutant enzyme W433C); Saccharolobus solfataricus [Hancock 2005]
- 0.2 mM for 4-nitrophenyl beta-D-glucopyranoside (pH 6.5, 60°C); Saccharolobus solfataricus [Huneke 1999]
- 0.21 mM for 4-methylumbelliferyl beta-D-fucoside (pH 6.5, 45°C, wild-type enzyme); Saccharolobus solfataricus [Hancock 2005]
- 0.21 mM for 4-nitrophenyl beta-D-fucoside (pH 6.5 (50 mM phosphate), 45°C, wild-type enzyme); Saccharolobus solfataricus [Hancock 2005]
- 0.3 mM for 4-nitrophenyl beta-D-glucoside (pH 6.5, 65°C, wild-type enzyme); Saccharolobus solfataricus [Moracci 1996]
- 0.3 mM for 4-nitrophenyl cellobioside (pH 6.5, 75°C, recombinant enzyme); Saccharolobus solfataricus [D'Auria 1996a]
- 0.3 mM for 4-nitrophenyl cellobioside (pH 6.5, 75°C, wild-type enzyme); Saccharolobus solfataricus [D'Auria 1996a]
- 0.3 mM for 4-nitrophenyl-cellobioside; Saccharolobus solfataricus [D'Auria 1996a]
- 0.34 mM for 4-methylumbelliferyl beta-D-fucopyranoside (pH 6.5, 80°C, mutant enzyme E432C); Saccharolobus solfataricus [Corbett 2001]
- 0.34 mM for 4-methylumbelliferyl beta-D-fucoside (pH 6.5 (50 mM phosphate), 80°C, mutant enzyme E432C); Saccharolobus solfataricus [Hancock 2005]
- 0.34 mM for 4-methylumbelliferyl beta-D-fucoside (pH 6.5, 80°C, mutant enzyme E432C); Saccharolobus solfataricus [Hancock 2005]
- 0.34 mM for 4-methylumbelliferyl beta-D-glucopyranoside (pH 6.5, 80°C, mutant enzyme E432C); Saccharolobus solfataricus [Corbett 2001]
- 0.34 mM for 4-methylumbelliferyl beta-D-glucoside (pH 6.5 (50 mM phosphate), 80°C, mutant enzyme E432C); Saccharolobus solfataricus [Hancock 2005]
- 0.34 mM for 4-methylumbelliferyl beta-D-glucoside (pH 6.5, 80°C, mutant enzyme E432C); Saccharolobus solfataricus [Hancock 2005]
- 0.4 mM for 4-nitrophenyl beta-D-fucopyranoside (pH and temperature not specified in the publication, native enzyme); Saccharolobus solfataricus [Moracci 1995]
- 0.41 mM for 4-methylumbelliferyl beta-D-fucopyranoside (pH 6.5, 80°C, mutant enzyme W433C); Saccharolobus solfataricus [Corbett 2001]
- 0.41 mM for 4-methylumbelliferyl beta-D-fucoside (pH 6.5 (50 mM phosphate), 80°C, mutant enzyme W433C); Saccharolobus solfataricus [Hancock 2005]
- 0.41 mM for 4-methylumbelliferyl beta-D-fucoside (pH 6.5, 80°C, mutant enzyme W433C); Saccharolobus solfataricus [Hancock 2005]
- 0.41 mM for 4-nitrophenyl-beta-D-glucopyranoside (pH 6.0, 60°C, 750 bar); Saccharolobus solfataricus [Hamon 1996]
- 0.45 mM for 4-nitrophenyl beta-D-fucopyranoside (pH and temperature not specified in the publication, recombinant enzyme); Saccharolobus solfataricus [Moracci 1995]
- 0.45 mM for 4-nitrophenyl beta-D-fucoside (pH 6.5, 65°C, wild-type enzyme); Saccharolobus solfataricus [Moracci 1996]
- 0.45 mM for 4-nitrophenyl beta-D-glucopyranoside (pH and temperature not specified in the publication, native enzyme); Saccharolobus solfataricus [Moracci 1995]
- 0.47 mM for 4-methylumbelliferyl beta-D-galactopyranoside (pH 6.5, 80°C, mutant enzyme E432C); Saccharolobus solfataricus [Corbett 2001]
- 0.47 mM for 4-methylumbelliferyl beta-D-galactoside (pH 6.5 (50 mM phosphate), 80°C, mutant enzyme E432C); Saccharolobus solfataricus [Hancock 2005]
- 0.47 mM for 4-methylumbelliferyl beta-D-galactoside (pH 6.5, 80°C, mutant enzyme E432C); Saccharolobus solfataricus [Hancock 2005]
- 0.5 mM for 2-nitrophenyl beta-D-glucopyranoside (wild-type, pH 6.5, 65°C, presence of 2 M formate); Saccharolobus solfataricus [Perugino 2003]
- 0.5 mM for 4-nitrophenyl beta-D-glucoside (pH 6.5, 75°C, recombinant enzyme); Saccharolobus solfataricus [D'Auria 1996a]
- 0.5 mM for 4-nitrophenyl beta-D-glucoside (pH 6.5, 75°C, wild-type enzyme); Saccharolobus solfataricus [D'Auria 1996a]
- 0.5 mM for 4-nitrophenyl-beta-D-glucopyranoside; Saccharolobus solfataricus [D'Auria 1996a]
- 0.51 mM for 4-methylumbelliferyl beta-D-glucoside (pH 6.5, 45°C, mutant enzyme E432C); Saccharolobus solfataricus [Hancock 2005]
- 0.51 mM for 4-nitrophenyl beta-D-glucoside (pH 6.5 (50 mM phosphate), 45°C, mutant enzyme E432C); Saccharolobus solfataricus [Hancock 2005]
- 0.52 mM for ginsenoside Rd (wild type enzyme, at pH 5.5 and 95°C); Saccharolobus solfataricus [Shin 2017]
- 0.55 mM for 4-nitrophenyl-beta-D-glucopyranoside (pH 6.0, 60°C, 1000 bar); Saccharolobus solfataricus [Hamon 1996]
- 0.57 mM for 4-methylumbelliferyl beta-D-galactoside (pH 6.5, 45°C, wild-type enzyme); Saccharolobus solfataricus [Hancock 2005]
- 0.57 mM for 4-nitrophenyl beta-D-galactoside (pH 6.5 (50 mM phosphate), 45°C, wild-type enzyme); Saccharolobus solfataricus [Hancock 2005]
- 0.57 mM for ginsenoside Rb1 (wild type enzyme, at pH 5.5 and 95°C); Saccharolobus solfataricus [Shin 2017]
- 0.59 mM for 4-methylumbelliferyl beta-D-xylopyranoside (pH 6.5, 80°C, mutant enzyme W433C); Saccharolobus solfataricus [Corbett 2001]
- 0.59 mM for 4-methylumbelliferyl beta-D-xyloside (pH 6.5 (50 mM phosphate), 80°C, mutant enzyme W433C); Saccharolobus solfataricus [Hancock 2005]
- 0.59 mM for 4-methylumbelliferyl beta-D-xyloside (pH 6.5, 80°C, mutant enzyme W433C); Saccharolobus solfataricus [Hancock 2005]
- 0.59 mM for 4-nitrophenyl beta-D-galactoside (pH 5.4, 30°C); Saccharolobus solfataricus [Pouwels 2000]
- 0.6 mM for 4-nitrophenyl beta-D-glucopyranoside (pH and temperature not specified in the publication, recombinant enzyme); Saccharolobus solfataricus [Moracci 1995]
- 0.7 mM for 4-nitrophenyl beta-D-fucoside (pH 6.5, 75°C, recombinant enzyme); Saccharolobus solfataricus [D'Auria 1996a]
- 0.7 mM for 4-nitrophenyl-beta-D-fucoside; Saccharolobus solfataricus [D'Auria 1996a]
- 0.72 mM for 4-nitrophenyl beta-D-galactoside (pH 5.4, 60°C); Saccharolobus solfataricus [Pouwels 2000]
- 0.77 mM for 4-nitrophenyl beta-D-galactopyranoside (pH 4.9, 77°C); Saccharolobus solfataricus [Grogan 1991]
- 0.77 mM for 4-nitrophenyl beta-D-galactoside (pH 5.4, 65°C); Saccharolobus solfataricus [Pouwels 2000]
- 0.81 mM for 4-methylumbelliferyl beta-D-galactoside (pH 6.5, 45°C, mutant enzyme E432C); Saccharolobus solfataricus [Hancock 2005]
- 0.81 mM for 4-nitrophenyl beta-D-galactoside (pH 6.5 (50 mM phosphate), 45°C, mutant enzyme E432C); Saccharolobus solfataricus [Hancock 2005]
- 0.82 mM for 4-nitrophenyl beta-D-galactoside (pH 5.4, 40°C); Saccharolobus solfataricus [Pouwels 2000]
- 0.83 mM for 4-nitrophenyl beta-D-galactopyranoside (pH 6.5, 60°C); Saccharolobus solfataricus [Huneke 1999]
- 0.84 mM for 4-nitrophenyl beta-D-galactopyranoside (pH 7.5, 75°C); Saccharolobus solfataricus [Bismuto 2004]
- 0.86 mM for 4-nitrophenyl-beta-D-glucopyranoside (pH 6.0, 60°C, 1500 bar); Saccharolobus solfataricus [Hamon 1996]
- 0.87 mM for 2-nitrophenyl beta-D-galactoside (pH 5.4, 75°C); Saccharolobus solfataricus [Pouwels 2000]
- 0.9 mM for 4-methylumbelliferyl beta-D-mannopyranoside (pH 6.5, 80°C, mutant enzyme E432C); Saccharolobus solfataricus [Corbett 2001]
- 0.9 mM for 4-methylumbelliferyl beta-D-mannoside (pH 6.5 (50 mM phosphate), 80°C, mutant enzyme E432C); Saccharolobus solfataricus [Hancock 2005]
- 0.9 mM for 4-methylumbelliferyl beta-D-mannoside (pH 6.5, 80°C, mutant enzyme E432C); Saccharolobus solfataricus [Hancock 2005]
- 0.95 mM for 2-nitrophenyl beta-D-galactopyranoside (pH 6.5, 65°C, mutant enzyme R488A); Saccharolobus solfataricus [Cobucci-Ponzano 2002]
- 0.95 mM for 2-nitrophenyl beta-D-galactopyranoside (pH 6.5, 65°C, wild-type enzyme); Saccharolobus solfataricus [Moracci 1996]
- 0.99 mM for 2-nitrophenyl beta-D-galactopyranoside (pH 6.5, 65°C, wild-type enzyme); Saccharolobus solfataricus [Cobucci-Ponzano 2002]
- 1 mM for 4-nitrophenyl beta-D-fucoside (pH 6.5, 75°C, wild-type enzyme); Saccharolobus solfataricus [D'Auria 1996a]
- 1.01 mM for 2-nitrophenyl beta-D-glucopyranoside (wild-type, pH 6.5, 65°C); Saccharolobus solfataricus [Perugino 2003]
- 1.01 mM for 2-Nitrophenyl beta-D-glucoside (pH 6.5, 65°C, wild-type enzyme); Saccharolobus solfataricus [Moracci 1996]
- 1.09 mM for 4-nitrophenyl beta-D-galactoside (pH 5.4, 50°C); Saccharolobus solfataricus [Pouwels 2000]
- 1.1 mM for 2-nitrophenyl beta-D-glucopyranoside (mutant E387G, pH 6.0, 65°C); Saccharolobus solfataricus [Perugino 2003]
- 1.14 mM for 2-nitrophenyl beta-D-galactopyranoside (pH 6.5, 60°C); Saccharolobus solfataricus [Huneke 1999]
- 1.17 mM for 2-nitrophenyl beta-D-glucopyranoside (mutant E387G, pH 6.5, 65°C, presence of 2 M formate); Saccharolobus solfataricus [Perugino 2003]
- 1.17 mM for 4-nitrophenyl beta-D-galactopyranoside (pH 6.5, 65°C, wild-type enzyme); Saccharolobus solfataricus [Moracci 1996]
- 1.2 mM for 4-methylumbelliferyl-beta-D-xylopyranoside (pH 5.5, 65°C); Saccharolobus solfataricus [Cobucci-Ponzano 2010]
- 1.26 mM for 4-methylumbelliferyl beta-D-xylopyranoside (pH 6.5, 80°C, mutant enzyme E432C); Saccharolobus solfataricus [Corbett 2001]
- 1.26 mM for 4-methylumbelliferyl beta-D-xyloside (pH 6.5 (50 mM phosphate), 80°C, mutant enzyme E432C); Saccharolobus solfataricus [Hancock 2005]
- 1.26 mM for 4-methylumbelliferyl beta-D-xyloside (pH 6.5, 80°C, mutant enzyme E432C); Saccharolobus solfataricus [Hancock 2005]
- 1.29 mM for laminaribiose (pH and temperature not specified in the publication, native enzyme); Saccharolobus solfataricus [Moracci 1995]
- 1.3 mM for 4-methylumbelliferyl beta-D-galacturonate (pH 6.5, 80°C, wild-type enzyme); Saccharolobus solfataricus [Hancock 2005]
- 1.3 mM for 4-methylumbelliferyl beta-D-glucuronic acid (pH 6.5, 80°C, wild-type enzyme); Saccharolobus solfataricus [Corbett 2001]
- 1.3 mM for 4-methylumbelliferyl beta-D-glucuronide (pH 6.5 (50 mM phosphate), 80°C, wild-type enzyme); Saccharolobus solfataricus [Hancock 2005]
- 1.4 mM for 4-methylumbelliferyl beta-D-glucuronic acid (pH 6.5, 80°C, mutant enzyme M439C); Saccharolobus solfataricus [Corbett 2001]
- 1.4 mM for laminaribiose; Saccharolobus solfataricus [D'Auria 1996a]
- 1.4 mM for laminaribiose (pH and temperature not specified in the publication, recombinant enzyme); Saccharolobus solfataricus [Moracci 1995]
- 1.47 mM for 2-nitrophenyl beta-D-galactopyranoside (pH 6.5, 65°C, mutant enzyme R489A); Saccharolobus solfataricus [Cobucci-Ponzano 2002]
- 1.5 mM for 2-nitrophenyl beta-D-galactopyranoside (pH and temperature not specified in the publication, recombinant enzyme); Saccharolobus solfataricus [Moracci 1995]
- 1.53 mM for 2-nitrophenyl beta-D-galactopyranoside (pH 6.5, 65°C, mutant enzyme E206Q); Saccharolobus solfataricus [Moracci 1996]
- 1.57 mM for 4-nitrophenyl beta-D-galactopyranoside (pH 5.0, 70°C); Saccharolobus solfataricus [Kaper 2002]
- 1.59 mM for ginsenoside Rd (mutant enzyme W361F, at pH 5.5 and 95°C); Saccharolobus solfataricus [Shin 2017]
- 1.61 mM for 4-methylumbelliferyl beta-D-glucopyranoside (pH 6.5, 80°C, mutant enzyme W433C); Saccharolobus solfataricus [Corbett 2001]
- 1.61 mM for 4-methylumbelliferyl beta-D-glucoside (pH 6.5 (50 mM phosphate), 80°C, mutant enzyme W433C); Saccharolobus solfataricus [Hancock 2005]
- 1.61 mM for 4-methylumbelliferyl beta-D-glucoside (pH 6.5, 80°C, mutant enzyme W433C); Saccharolobus solfataricus [Hancock 2005]
- 1.61 mM for 4-nitrophenyl beta-D-galactoside (pH 5.4, 75°C); Saccharolobus solfataricus [Pouwels 2000]
- 1.9 mM for 2-nitrophenyl beta-D-galactopyranoside (pH 6.5, 65°C, mutant enzyme His489); Saccharolobus solfataricus [Cobucci-Ponzano 2002]
- 1.93 mM for ginsenoside Rb1 (mutant enzyme W361F, at pH 5.5 and 95°C); Saccharolobus solfataricus [Shin 2017]
- 1.97 mM for 2-nitrophenyl beta-D-galactopyranoside (pH 6.5, 65°C, mutant enzyme delVal484-His489); Saccharolobus solfataricus [Cobucci-Ponzano 2002]
- 1.99 mM for 2-nitrophenyl beta-D-galactopyranoside (pH and temperature not specified in the publication, native enzyme); Saccharolobus solfataricus [Moracci 1995]
- 13 mM for 2-Nitrophenyl-beta-D-glucopyranoside (pH 5.5, 65°C); Saccharolobus solfataricus [Cobucci-Ponzano 2010]
- 13 mM for 4-nitrophenyl beta-D-glucoside (pH 6.5, 70°C); Saccharolobus solfataricus [Hansson 2002b]
- 13.5 mM for cellobiose (pH 5.0, 70°C); Saccharolobus solfataricus [Kaper 2002]
- 13.7 mM for 4-methylumbelliferyl beta-D-xyloside (pH 6.5, 45°C, mutant enzyme E432C); Saccharolobus solfataricus [Hancock 2005]
- 13.7 mM for 4-nitrophenyl beta-D-xyloside (pH 6.5 (50 mM phosphate), 45°C, mutant enzyme E432C); Saccharolobus solfataricus [Hancock 2005]
- 131 mM for lactose (pH 5.5, 70°C, enzyme immobilized on controlled pore glass); Saccharolobus solfataricus [Petzelbauer 2002b]
- 15.82 mM for lactose (at pH 6.0 and 80°C); Saccharolobus solfataricus [Nguyen 2016]
- 16.4 mM for 2-nitrophenyl beta-D-glucopyranoside (mutant E387G, pH 3.0, 65°C); Saccharolobus solfataricus [Perugino 2003]
- 17.21 mM for stevioside (at pH 6.0 and 80°C); Saccharolobus solfataricus [Nguyen 2016]
- 18.6 mM for 4-methylumbelliferyl beta-D-fucoside (pH 6.5, 45°C, mutant enzyme W433C); Saccharolobus solfataricus [Hancock 2005]
- 18.6 mM for 4-nitrophenyl beta-D-fucoside (pH 6.5 (50 mM phosphate), 45°C, mutant enzyme W433C); Saccharolobus solfataricus [Hancock 2005]
- 2.04 mM for 4-nitrophenyl beta-D-glucoside (at pH 6.0 and 80°C); Saccharolobus solfataricus [Nguyen 2016]
- 2.2 mM for 2-nitrophenyl beta-D-glucopyranoside (mutant E387G, pH 5.0, 65°C); Saccharolobus solfataricus [Perugino 2003]
- 2.2 mM for 4-methylumbelliferyl beta-D-galactopyranoside (pH 6.5, 80°C, mutant enzyme W433C); Saccharolobus solfataricus [Corbett 2001]
- 2.2 mM for 4-methylumbelliferyl beta-D-galactoside (pH 6.5 (50 mM phosphate), 80°C, mutant enzyme W433C); Saccharolobus solfataricus [Hancock 2005]
- 2.2 mM for 4-methylumbelliferyl beta-D-galactoside (pH 6.5, 80°C, mutant enzyme W433C); Saccharolobus solfataricus [Hancock 2005]
- 2.25 mM for 2-nitrophenyl beta-galactoside (at pH 6.0 and 80°C); Saccharolobus solfataricus [Nguyen 2016]
- 2.33 mM for 4-nitrophenyl beta-D-galactopyranoside (pH and temperature not specified in the publication, native enzyme); Saccharolobus solfataricus [Moracci 1995]
- 2.51 mM for 4-nitrophenyl beta-D-galactopyranoside (pH and temperature not specified in the publication, recombinant enzyme); Saccharolobus solfataricus [Moracci 1995]
- 2.6 mM for 4-methylumbelliferyl-beta-D-glucopyranoside (pH 5.5, 65°C); Saccharolobus solfataricus [Cobucci-Ponzano 2010]
- 2.72 mM for 4-methylumbelliferyl beta-D-galacturonate (pH 6.5, 45°C, mutant enzyme W433C); Saccharolobus solfataricus [Hancock 2005]
- 20 mM for cellobiose (pH 7.0, 75°C, enzyme immobilized on chitosan activated with glutaraldehyde); Saccharolobus solfataricus [D'Auria 1996b]
- 21 mM for 4-nitrophenyl beta-D-galactoside (pH 6.5, 70°C); Saccharolobus solfataricus [Hansson 2002b]
- 21 mM for 4-nitrophenyl beta-D-glucoside (pH 6.5, 50°C); Saccharolobus solfataricus [Hansson 2002b]
- 21.54 mM for cellobiose (pH and temperature not specified in the publication, recombinant enzyme); Saccharolobus solfataricus [Moracci 1995]
- 22.1 mM for 4-methylumbelliferyl beta-D-glucoside (pH 6.5, 45°C, mutant enzyme W433C); Saccharolobus solfataricus [Hancock 2005]
- 22.1 mM for 4-nitrophenyl beta-D-glucoside (pH 6.5 (50 mM phosphate), 45°C, mutant enzyme W433C); Saccharolobus solfataricus [Hancock 2005]
- 22.4 mM for cellobiose (pH and temperature not specified in the publication, native enzyme); Saccharolobus solfataricus [Moracci 1995]
- 24.2 mM for 4-methylumbelliferyl beta-D-mannoside (pH 6.5, 45°C, wild-type enzyme); Saccharolobus solfataricus [Hancock 2005]
- 24.2 mM for 4-nitrophenyl beta-D-mannoside (pH 6.5 (50 mM phosphate), 45°C, wild-type enzyme); Saccharolobus solfataricus [Hancock 2005]

Enzyme: EC 3.2.1.B26: Sulfolobus solfataricus beta-glycosidase.

References:
[D'Auria 1996a] D'Auria, S.; Morana, A.; Febbraio, F.; Vaccaro, C.; De Rosa, M.; Nucci, R. Functional and structural properties of the homogeneous beta-glycosidase from the extreme thermoacidophilic archaeon Sulfolobus solfataricus expressed in Saccharomyces cerevisiae (1996), Protein Expr. Purif., 7, 299-308.
[Cobucci-Ponzano 2010] Cobucci-Ponzano, B.; Aurilia, V.; Riccio, G.; Henrissat, B.; Coutinho, P.M.; Strazzulli, A.; Padula, A.; Corsaro, M.M.; Pieretti, G.; Pocsfalvi, G.; Fiume, I.; Cannio, R.; Rossi, M.; Moracci, M. A new archaeal beta-glycosidase from Sulfolobus solfataricus: seeding a novel retaining beta-glycan-specific glycoside hydrolase family along with the human non-lysosomal glucosylceramidase GBA2 (2010), J. Biol. Chem., 285, 20691-20703.
[Moracci 1996] Moracci, M.; Capalbo, L.; Ciaramella, M.; Rossi, M. Identification of two glutamic acid residues essential for catalysis in the beta-glycosidase from the thermoacidophilic archaeon Sulfolobus solfataricus (1996), Protein Eng., 9, 1191-1195.
[D'Auria 1997b] D'Auria, S.; Rossi, M.; Nucci, R.; Irace, G.; Bismuto, E. Perturbation of conformational dynamics, enzymatic activity, and thermostability of beta-glycosidase from archaeon Sulfolobus solfataricus by pH and sodium dodecyl sulfate detergent (1997), Proteins, 27, 71-79.
[Cobucci-Ponzano 2002] Cobucci-Ponzano, B.; Moracci, M.; Lauro, B.; Ciaramella, M.; DAvino, R.; Rossi, M. Ionic network at the C-terminus of the beta-glycosidase from the hyperthermophilic archaeon Sulfolobus solfataricus: Functional role in the quaternary structure thermal stabilization (2002), Proteins, 48, 98-106.
[Grogan 1991] Grogan, D.W. Evidence that beta-galactosidase of Sulfolobus solfataricus is only one of several activities of a thermostable beta-D-glycosidase (1991), Appl. Environ. Microbiol., 57, 1644-1649.
[Moracci 1995] Moracci, M.; Nucci, R.; Febbraio, F.; Vaccaro, C.; Vespa, N.; La Cara, F.; Rossi, M. Expression and extensive characterization of a beta-glycosidase from the extreme thermoacidophilic archaeon Sulfolobus solfataricus in Escherichia coli: authenticity of the recombinant enzyme (1995), Enzyme Microb. Technol., 17, 992-997.
[Pouwels 2000] Pouwels, J.; Moracci, M.; Cobucci-Ponzano, B.; Perugino, G.; van der Oost, J.; Kaper, T.; Lebbink, J.H.; de Vos, W.M.; Ciaramella, M.; Rossi, M. Activity and stability of hyperthermophilic enzymes: a comparative study on two archaeal beta-glycosidases (2000), Extremophiles, 4, 157-164.
[D'Auria 1996b] D'Auria, S.; Pellino, F.; La Cara, F.; Barone, R.; Rossi, M.; Nucci, R. Immobilization on chitosan of a thermophilic beta-glycosidase expressed in Saccharomyces cerevisiae (1996), Appl. Biochem. Biotechnol., 61, 157-166.
[Huneke 1999] Huneke, F.-U.; Nucci, R.; Cowan, D. Effect of water miscible organic solvents on kinetics of a thermostable beta-glycosidase (1999), Biocatal. Biotransform., 17, 251-267.
[Kaper 2002] Kaper, T.; Brouns, S.J.; Geerling, A.C.; De Vos, W.M.; Van der Oost, J. DNA family shuffling of hyperthermostable beta-glycosidases (2002), Biochem. J., 368, 461-470.
[Febbraio 1997] Febbraio, F.; Barone, R.; D'Auria, S.; Rossi, M.; Nucci, R.; Piccialli, G.; De Napoli, L.; Orru, S.; Pucci, P. Identification of the active site nucleophile in the thermostable beta-glycosidase from the archaeon Sulfolobus solfataricus expressed in Escherichia coli (1997), Biochemistry, 36, 3068-3075.
[Gloster 2004] Gloster, T.M.; Roberts, S.; Ducros, V.M.; Perugino, G.; Rossi, M.; Hoos, R.; Moracci, M.; Vasella, A.; Davies, G.J. Structural studies of the beta-glycosidase from Sulfolobus solfataricus in complex with covalently and noncovalently bound inhibitors (2004), Biochemistry, 43, 6101-6109.
[Gloster 2006] Gloster, T.M.; Roberts, S.; Perugino, G.; Rossi, M.; Moracci, M.; Panday, N.; Terinek, M.; Vasella, A.; Davies, G.J. Structural, kinetic, and thermodynamic analysis of glucoimidazole-derived glycosidase inhibitors (2006), Biochemistry, 45, 11879-11884.
[Hamon 1996] Hamon, V.; Dallet, S.; Legoy, M.D. The pressure-dependence of two beta-glucosidases with respect to their thermostability (1996), Biochim. Biophys. Acta, 1294, 195-203.
[Petzelbauer 1999] Petzelbauer, I.; Nidetzky, B.; Haltrich, D.; Kulbe, K.D. Development of an ultra-high-temperature process for the enzymatic hydrolysis of lactose. I. The properties of two thermostable beta-glycosidases (1999), Biotechnol. Bioeng., 64, 322-332.
[Petzelbauer 2002b] Petzelbauer, I.; Kuhn, B.; Splechtna, B.; Kulbe, K.D.; Nidetzky, B. Development of an ultrahigh-temperature process for the enzymatic hydrolysis of lactose. IV. Immobilization of two thermostable beta-glycosidases and optimization of a packed-bed reactor for lactose conversion (2002), Biotechnol. Bioeng., 77, 619-631.
[Hansson 2002b] Hansson, T.; Adlercreutz, P. The temperature influences the ratio of glucosidase and galactosidase activities of beta-glycosidases (2002), Biotechnol. Lett., 24, 1465-1471.
[Trincone 2005] Trincone, A.; Giordano, A.; Perugino, G.; Rossi, M.; Moracci, M. Highly productive autocondensation and transglycosylation reactions with Sulfolobus solfataricus glycosynthase (2005), Chembiochem, 6, 1431-1437.
[Hancock 2005] Hancock, S.M.; Corbett, K.; Fordham-Skelton, A.P.; Gatehouse, J.A.; Davis, B.G. Developing promiscuous glycosidases for glycoside synthesis: residues W433 and E432 in Sulfolobus solfataricus beta-glycosidase are important glucoside- and galactoside-specificity determinants (2005), Chembiochem, 6, 866-875.
[Bismuto 2004] Bismuto, E.; Nucci, R.; Febbraio, F.; Tanfani, F.; Gentile, F.; Briante, R.; Scire, A.; Bertoli, E.; Amodeo, P. Effects induced by mono- and divalent cations on protein regions responsible for thermal adaptation in beta-glycosidase from Sulfolobus solfataricus (2004), Eur. Biophys. J., 33, 38-49.
[Corbett 2001] Corbett, K.; Fordham-Skelton, A.P.; Gatehouse, J.A.; Davis, B.G. Tailoring the substrate specificity of the beta-glycosidase from the thermophilic archaeon Sulfolobus solfataricus (2001), FEBS Lett., 509, 355-360.
[Bismuto 1999] Bismuto, E.; Nucci, R.; Rossi, M.; Irace, G. Structural and dynamic aspects of beta-glycosidase from mesophilic and thermophilic bacteria by multitryptophanyl emission decay studies (1999), Proteins, 35, 163-172.
[Perugino 2003] Perugino, G.; Trincone, A.; Giordano, A.; van der Oost, J.; Kaper, T.; Rossi, M.; Moracci, M. Activity of hyperthermophilic glycosynthases is significantly enhanced at acidic pH (2003), Biochemistry, 42, 8484-8493.
[Shin 2017] Shin, K.C.; Choi, H.Y.; Seo, M.J.; Oh, D.K. Improved conversion of ginsenoside Rb to compound K by semi-rational design of Sulfolobus solfataricus beta-glycosidase (2017), AMB Express, 7, 186 .
[Nguyen 2016] Nguyen, T.T.; Kim, S.B.; Kim, N.M.; Kang, C.; Chung, B.; Park, J.S.; Kim, D. Production of steviol from steviol glucosides using beta-glycosidase from Sulfolobus solfataricus (2016), Enzyme Microb. Technol., 93-94, 157-165 .